Polycomb repressive complex 1, RING1-PCGF2-CBX4-PHC2 variant
Organism: Homo sapiens
Complex Portal accession: CPX-2613
Also called: RING1A-PCGF2-CBX4-PHC2 complex; cPRC1.2 complex; Canonical PRC1 complex

E3 ubiquitin-protein ligase that acts as a transcriptional repressor by mediating the monoubiquitination of Lys-119 of histone H2A, compacting chromatin, stalling RNA polymerase II and transcriptionally silencing genes critical for development. CBX4 contributes to the maintenance of epithelial identity in the developing epidermis by repressing non-epidermal gene expression programs.

Properties: The RING1 and PCGF component associate through extensive contacts between partially hydrophilic surfaces of their RING fingers, forming a heterodimeric RING ubiquitin ligase. The Ub-like motif in RING1 binds the CBX protein. Ub-like motifs of PCGF2/4 proteins bind PHC family members. PRC1 aggregates may form in a cooperativity-driven, hierarchical manner, for example through heterodimerization of RING1-RING2. MBT domain (IPR004092) proteins are often found associated with these complexes.

Gene Ontology: negative regulation of DNA-templated transcription (GO:0045892); histone ubiquitin ligase activity (H2A-K119 specific) (GO:0140862); chromatin (GO:0000785); heterochromatin formation (GO:0031507); PRC1 complex (GO:0035102)

Components:
- CBX4 (E3 SUMO-protein ligase CBX4, UniProt O00257)
- PCGF2 (Polycomb group RING finger protein 2, UniProt P35227)
- RING1 (E3 ubiquitin-protein ligase RING1, UniProt Q06587)
- PHC2 (Polyhomeotic-like protein 2, UniProt Q8IXK0)

EC: 2.3.2.27
Evidence: biological system reconstruction evidence based on inference from background scientific knowledge used in manual assertion (ECO:0005547)
References: PMID 22325352, PMID 26711500, PMID 28087428, PMID 34009336, PMID 34680880